EC 3.5.1.66: 2-(hydroxymethyl)-3-(acetamidomethylene)succinate hydrolase (BRENDA)
Reaction: 2-(Hydroxymethyl)-3-(acetamidomethylene)succinate + 2 H2O = acetate + 2-(hydroxymethyl)-4-oxobutanoate + NH3 + CO2
Class: Hydrolases > Acting on carbon-nitrogen bonds, other than peptide bonds > In linear amides
Synonyms: alpha-hydroxymethyl-alpha'-(N-acetylaminomethylene)succinic acid hydrolase, compound B hydrolase
KEGG pathways: Microbial metabolism in diverse environments; Vitamin B6 metabolism
MetaCyc pathways: vitamin B6 degradation II

Protein:
- Cr-7; Arthrobacter sp. [Huynh 1985]
- IA; Pseudomonas sp., Pseudomonas sp. IA [Huynh 1985]

Natural substrates and products:
- enzyme of vitamin B6 degradation, utilizing pyridoxine as sole source of carbon and nitrogen; Pseudomonas sp., Arthrobacter sp., Pseudomonas sp. IA [Huynh 1985]
- 2-(hydroxymethyl)-3-(acetamidomethylene)succinate + H2O -> ? (compound B, alpha-hydroxymethyl-alpha'-(N-acetylaminomethylene)succinic acid); Pseudomonas sp., Arthrobacter sp., Pseudomonas sp. IA [Huynh 1985]
- 2-(hydroxymethyl)-3-(acetamidomethylene)succinate + H2O -> ? (involved in pyridoxine degradation); Arthrobacter sp. [Huynh 1985]

Substrates and products:
- enzyme highly specific, inducible amidohydrolase; Arthrobacter sp. [Huynh 1985]
- high substrate specificity; Arthrobacter sp. [Huynh 1985]
- 2-(hydroxymethyl)-3-(acetamidomethylene)succinate + H2O -> acetate + 2-(hydroxymethyl)-4-oxobutanoate + NH3 + CO2 (compound B, alpha-hydroxymethyl-alpha'-(N-acetylaminomethylene)succinic acid); Pseudomonas sp., Arthrobacter sp., Pseudomonas sp. IA [Huynh 1985]
- 3-(acetamidomethylene)succinate + H2O -> acetate + 4-oxobutanoate + NH3 + CO2 (compound A, alpha-(N-acetylaminomethylene)succinic acid: poor substrate); Arthrobacter sp. [Huynh 1985]

Metals and ions:
- some inorganic cations activate; Arthrobacter sp. [Huynh 1985]

Inhibitors (-):
- no inhibition by: organic protein reagents, 0.1 mM, 15 min, p-chloromercuribenzoate, 1.0 mM Ni2+, 1.0 mM Co2+, 1.0 mM Mn2+, 1.0 mM Mg2+, 1.0 mM Ca2+, 1.0 mM Cu2+, 1.0 mM Cs+, 1.0 mM Li+, SO42-, NO3-, Cl-, 10 mM dithiothreitol, 100 mM monocarboxylic acids; Arthrobacter sp. [Huynh 1985]
- Dicarboxylic acids (competitive); Arthrobacter sp. [Huynh 1985]
- diphosphate (competitive); Arthrobacter sp. [Huynh 1985]
- Hg2+ (0.01 mM, 15 min, 82% activity remains); Arthrobacter sp. [Huynh 1985]
- Itaconic acid (competitive, most effective inhibitor, Ki: 0.74 mM); Arthrobacter sp. [Huynh 1985]
- malonate (competitive, Ki: 20 mM); Arthrobacter sp. [Huynh 1985]
- phosphate (competitive); Arthrobacter sp. [Huynh 1985]
- sulfite (noncompetitive, inhibition by a time-dependent mechanism, addition of succinic semialdehyde protects against sulfite inhibition); Arthrobacter sp. [Huynh 1985]
- Tricarboxylic acids (competitive); Arthrobacter sp. [Huynh 1985]
- Zn2+ (1 mM: 40% inhibition); Arthrobacter sp. [Huynh 1985]

Ki:
- 0.74 mM for Itaconic acid (competitive, most effective inhibitor); Arthrobacter sp. [Huynh 1985]
- 20 mM for malonate (competitive); Arthrobacter sp. [Huynh 1985]

KM:
- kinetic data; Arthrobacter sp. [Huynh 1985]
- 0.025 mM for 2-(Hydroxymethyl)-3-(acetamidomethylene)succinate (compound B, 25°C, Tris-HCl, pH 7.0); Arthrobacter sp. [Huynh 1985]
- 0.123 mM for 2-(Hydroxymethyl)-3-(acetamidomethylene)succinate (compound B, 2-(N-morpholino)ethane-sulfonic acid, pH 6.0); Arthrobacter sp. [Huynh 1985]
- 0.25 mM for 2-(Hydroxymethyl)-3-(acetamidomethylene)succinate (compound B, Tris-HCl, pH 8.0); Arthrobacter sp. [Huynh 1985]
- 0.56 mM for 2-(Hydroxymethyl)-3-(acetamidomethylene)succinate (compound B, 2-(N-morpholino)ethane-sulfonic acid, pH 6.5); Arthrobacter sp. [Huynh 1985]
- 0.68 mM for 3-(acetamidomethylene)succinate (compound A, 25°C, pH 7.0); Arthrobacter sp. [Huynh 1985]

kcat:
- 2.3 s-1 for 2-(Hydroxymethyl)-3-(acetamidomethylene)succinate (turnover no./subunit, 25°C); Arthrobacter sp. [Huynh 1985]

Specific activity:
- 3.79 µmol/min/mg (25°C); Arthrobacter sp. [Huynh 1985]

Subunits:
- multimer (Cr-7, probably six identical subunits, 6 * 36600, SDS-PAGE); Arthrobacter sp. [Huynh 1985]

Molecular weight:
- 205000 Da (Cr-7, gel filtration); Arthrobacter sp. [Huynh 1985]
- 36600 Da (Cr-7, probably six identical subunits, 6 * 36600, SDS-PAGE); Arthrobacter sp. [Huynh 1985]

pH optimum:
- pI: 4.2, effect of buffer on pH optimum; Arthrobacter sp. [Huynh 1985]
- 6-7; Arthrobacter sp. [Huynh 1985]

Temperature optimum:
- 25 °C (assay at); Arthrobacter sp. [Huynh 1985]

pH stability:
- 4-5 (rapid loss of activity); Arthrobacter sp. [Huynh 1985]
- 6-10 (stable at room temperature); Arthrobacter sp. [Huynh 1985]
- 8 (70°C, 1 min, stable at); Arthrobacter sp. [Huynh 1985]

Thermal stability:
- 100 °C (1 min, 65% activity retained); Arthrobacter sp. [Huynh 1985]
- 70 °C (pH 8.0, 1 min, stable at); Arthrobacter sp. [Huynh 1985]

Storage:
- Cr-7, -20°C, 0.1 M Tris-HCl, pH 7.0, stable for several months; Arthrobacter sp. [Huynh 1985]

Purification:
- Cr-7; Arthrobacter sp. [Huynh 1985]

References:
[Huynh 1985] Huynh, M.S.; Snell, E.E. Enzymes of vitamin B6 degradation. Purification and properties of two N-acetylamidohydrolases (1985), J. Biol. Chem., 260, 2379-2383.